Reaction: 2-Oxobutyrate + Serine <-> Aminobutyrate + Ketoacid (SABIO-RK)
MetaNetX Reaction: MNXR133130

Aedes aegypti: kynurenine---oxoglutarate transaminase (EC 2.6.1.7), KAT (Q95VY4). Source: Cysteine and keto acids modulate mosquito kynurenine aminotransferase catalyzed kynurenic acid production (PMID 15556614).
  Serine + 2-Oxobutyrate => Ketoacid + Aminobutyrate; rate law Michaelis-Menten; recombinant; pH 8.5, 45 °C; Km(Serine) 0.0327 ± 0.0079 M, kcat 5.75 ± 0.7167 s^-1, concentration(Serine) 0.0004 to 0.1 M, concentration(2-Oxobutyrate) 0.01 M, kcat/Km(Serine) 183.3 M^-1 s^-1, concentration(unknown compound) 0.04 mg/ml